MicroRNA-218-5p in sevoflurane-induced protective effects in hepatic ischemia/reperfusion injury mice by regulating GAB2/PI3K/AKT pathway
Role of microRNA-218-5p in sevoflurane-induced protective effects in hepatic ischemia/reperfusion injury mice by regulating GAB2/PI3K/AKT pathway. Hui Ji, et al. Mol Med Rep. 2022 Jan;25(1):1. PMC8600399, F8

Sevoflurane downregulates the expression levels of miR-218-5p, which promotes GAB2 protein expression, subsequently activating the PI3K/AKT pathway. This finally results in the decrease in apoptosis, oxidative stress and inflammatory response, thus alleviating liver ischemia/reperfusion injury. miR, microRNA; MDA, malondialdehyde; SOD, superoxide dismutase; TNF, tumor necrosis factor; IL, interleukin.

Automatic matches of the figure's words to Homo sapiens gene names (unchecked): TNF, GAB2, MTOR, MICE
